2-OH-beta-keto-Tyr-S-NovH (cpd36694) in ModelSEED biochemistry

formula C23H33N4O12PR2S, charge 0; SMILES *[NH2+][C@@H](COP(=O)([O-])OCC(C)(C)[C@@H](O)C(=O)NCCC(=O)NCCSC(=O)[C@@H](N)C(=O)c1ccc(O)cc1O)C(*)=O

Synonyms: 2'-hydroxy-beta-oxo-L-tyrosine-S-[NovH protein]

MetaCyc 2-OH-beta-keto-Tyr-S-NovH

Formed in:
- NADPH + O2 + H+ + Beta-keto-Tyr-S-NovH <=> H2O + NADP + 2-OH-beta-keto-Tyr-S-NovH (rxn48163)
Consumed in:
- 2-OH-beta-keto-Tyr-S-NovH <=> H+ + 3-Amino-4,7-dihydroxycoumarin + ACP (rxn42325)